References for The Mitochondrial Inner Membrane i-AAA Protease Complex (MIMP) Family (TC 3.A.29)
============================================================

Bittner, L.M., J. Arends, and F. Narberhaus. (2017). When, how and why? Regulated proteolysis by the essential FtsH protease in Escherichia coli. Biol Chem 398: 625-635.
Brangulis, K., L. Drunka, I. Akopjana, and K. Tars. (2023). Structure of the Borrelia burgdorferi ATP-dependent metalloprotease FtsH in its functionally relevant hexameric form. Biochim. Biophys. Acta. Proteins Proteom 1872: 140969. [Epub: Ahead of Print]
Carvalho, V., I. Prabudiansyah, L. Kovacik, M. Chami, R. Kieffer, R. van der Valk, N. de Lange, A. Engel, and M.E. Aubin-Tam. (2020). The cytoplasmic domain of the AAA+ protease FtsH is tilted with respect to the membrane to facilitate substrate entry. J. Biol. Chem. 296: 100029. [Epub: Ahead of Print]
Carvalho, V., I. Prabudiansyah, L. Kovacik, M. Chami, R. Kieffer, R. van der Valk, N. de Lange, A. Engel, and M.E. Aubin-Tam. (2020). The cytoplasmic domain of the AAA+ protease FtsH is tilted with respect to the membrane to facilitate substrate entry. J. Biol. Chem. [Epub: Ahead of Print]
Dunn, C.D., M.S. Lee, F.A. Spencer, and R.E. Jensen. (2006). A genomewide screen for petite-negative yeast strains yields a new subunit of the i-AAA protease complex. Mol. Biol. Cell 17: 213-226.
Graef, M. and T. Langer. (2006). Substrate specific consequences of central pore mutations in the i-AAA protease Yme1 on substrate engagement. J Struct Biol 156: 101-108.
Gupta, A. and T. Becker. (2020). Mechanisms and pathways of mitochondrial outer membrane protein biogenesis. Biochim. Biophys. Acta. Bioenerg 1862: 148323. [Epub: Ahead of Print]
Lee, S., H. Lee, S. Yoo, and H. Kim. (2017). Molecular insights into the-AAA protease-mediated dislocation of transmembrane helices in the mitochondrial inner membrane. J. Biol. Chem. 292: 20058-20066.
Liu, W., M. Schoonen, T. Wang, S. McSweeney, and Q. Liu. (2022). Cryo-EM structure of transmembrane AAA+ protease FtsH in the ADP state. Commun Biol 5: 257.
Nargund, A.M., C.J. Fiorese, M.W. Pellegrino, P. Deng, and C.M. Haynes. (2015). Mitochondrial and nuclear accumulation of the transcription factor ATFS-1 promotes OXPHOS recovery during the UPR(mt). Mol. Cell 58: 123-133.
Nargund, A.M., M.W. Pellegrino, C.J. Fiorese, B.M. Baker, and C.M. Haynes. (2012). Mitochondrial import efficiency of ATFS-1 regulates mitochondrial UPR activation. Science 337: 587-590.
Pellegrino, M.W., A.M. Nargund, N.V. Kirienko, R. Gillis, C.J. Fiorese, and C.M. Haynes. (2014). Mitochondrial UPR-regulated innate immunity provides resistance to pathogen infection. Nature 516: 414-417.
Uthoff, M. and U. Baumann. (2018). Conformational flexibility of pore loop-1 gives insights into substrate translocation by the AAA protease FtsH. J Struct Biol 204: 199-206.